Reaction: diphosphate (MNXM11) + H(+) (MNXM1) + dGMP (MNXM736654) = dGTP (MNXM344) + H2O (WATER)
Mass and charge balanced.
Compounds:
- diphosphate (MNXM11; chebi:33019), HO7P2, charge -3, SMILES [H]OP(=O)([O-])OP(=O)([O-])[O-]
- H(+) (MNXM1; mnx:PROTON), H, charge 1, SMILES [H+]
- dGMP (MNXM736654; chebi:57673), C10H12N5O7P, charge -2, SMILES NC1=NC2=C(N=CN2[C@H]2C[C@H](O)[C@@H](COP(=O)([O-])[O-])O2)C(=O)N1
- dGTP (MNXM344; chebi:61429), C10H12N5O13P3, charge -4, SMILES NC1=NC2=C(N=CN2[C@H]2C[C@H](O)[C@@H](COP(=O)([O-])OP(=O)([O-])OP(=O)([O-])[O-])O2)C(=O)N1
- H2O (WATER; mnx:WATER), H2O, charge 0, SMILES [H]O[H]

The same reaction in each source database:
- BiGG: DGMP C10H12N5O7P + H+ + Diphosphate = DGTP C10H12N5O13P3 + H2O H2O
- BiGG: DGMP C10H12N5O7P + Diphosphate = DGTP C10H12N5O13P3 + H2O H2O
- BiGG: DGMP C10H12N5O7P + H+ + Diphosphate = H2O H2O + DGTP C10H12N5O13P3
- KEGG: dGTP + H2O <=> dGMP + Diphosphate
- MetaCyc: dGTP + H2O => H+ + dGMP + diphosphate
- Rhea: dGTP + H2O = dGMP + diphosphate + H(+)
- SABIO-RK: H2O + dGTP = dGMP + Diphosphate
- ModelSEED: H2O + dGTP = PPi + 2 H+ + dGMP
- VMH: Water + dGTP => h + dGMP + Diphosphate

Names: Nucleoside triphosphate pyrophosphorylase (dgtp); 2-Deoxyguanosine 5-triphosphate pyrophosphohydrolase Purine metabolism; 2'-deoxyguanosine 5'-triphosphate diphosphohydrolase; 2'-Deoxyguanosine 5'-triphosphate diphosphohydrolase; 2'-Deoxyguanosine 5'-triphosphate pyrophosphohydrolase; R01855; dgtp pyrophosphorylase; rxn671_m; dUTP diphosphatase; 8-oxo-dGTP diphosphatase; 2-hydroxy-dATP diphosphatase; ATP diphosphatase; nucleotide diphosphatase
EC numbers: 3.6.1; 3.6.1.-; 3.6.1.19 (Transferred entry: 3.6.1.9); 3.6.1.23 (dUTP diphosphatase); 3.6.1.55 (8-oxo-dGTP diphosphatase); 3.6.1.56 (2-hydroxy-dATP diphosphatase); 3.6.1.8 (ATP diphosphatase); 3.6.1.9 (nucleotide diphosphatase); 3.6.1.M7
Source identifiers: BiGG NTPP1, BiGG NTPP1_1, BiGG r0410, KEGG R01855, MetaCyc RXN0-385, Rhea 28362, SABIO-RK 302, ModelSEED rxn01351, ModelSEED rxn32974, VMH r0410
MetaNetX MNXR145803
